iJN746: Pyruvate Met
Organism: Pseudomonas putida KT2440
2 reactions and 2 genes.

- D-Lactate + NAD+ <=> H+ + NADH + Pyruvate in the cytosol. D-lactate dehydrogenase (EC 1.1.1.28), encoded by ldhA. Rhea 16370, 16371; KEGG R00704; MetaNetX MNXR101037.
- L-Lactate + Ubiquinone-8 => Pyruvate + Ubiquinol-8 in the cytosol. L-Lactate dehydrogenase (ubiquinone) (EC 1.1.2.3), encoded by lldD. MetaNetX MNXR101273.